An enzyme

[Reaction]
* n ATP + [beta-tubulin]-L-glutamate + n L-glutamate = [beta-tubulin]-(gamma-(poly-alpha-L-glutamyl)-L-glutamyl)-L-glutamate + n ADP + n phosphate (overall reaction)
* (1a) ATP + [beta-tubulin]-L-glutamate + L-glutamate = [beta-tubulin]-(gamma-L-glutamyl)-L-glutamate + ADP + phosphate
* (1b) ATP + [beta-tubulin]-(gamma-L-glutamyl)-L-glutamate + L-glutamate = [beta-tubulin]-(alpha-L-glutamyl-gamma-L-glutamyl)-L-glutamate + ADP + phosphate
* (1c) n ATP + [beta-tubulin]-(alpha-L-glutamyl-gamma-L-glutamyl)-L-glutamate + n L-glutamate = [beta-tubulin]-(gamma-(poly-alpha-L-glutamyl)-L-glutamyl)-L-glutamate + n ADP + n phosphate

[Substrates]
* ATP; [beta-tubulin]-L-glutamate; L-glutamate; [beta-tubulin]-(gamma-L-glutamyl)-L-glutamate; [beta-tubulin]-(alpha-L-glutamyl-gamma-L-glutamyl)-L-glutamate

[Products]
* [beta-tubulin]-(gamma-(poly-alpha-L-glutamyl)-L-glutamyl)-L-glutamate; ADP; phosphate; [beta-tubulin]-(gamma-L-glutamyl)-L-glutamate; [beta-tubulin]-(alpha-L-glutamyl-gamma-L-glutamyl)-L-glutamate

Name of this enzyme: beta-tubulin-glutamate ligase
EC 6.3.2.62
Class: Ligases > Forming carbon-nitrogen bonds > Acid-D-amino-acid ligases (peptide synthases)
Systematic name: [beta-tubulin]-L-glutamate:L-glutamate ligase (ADP-forming)
Also called: beta-tubulin polyglutamylase; TTLL4 (ambiguous); TTLL7 (ambiguous)

[Comment]
* The eukaryotic tubulin proteins, which polymerize into microtubules, are highly modified by the addition of side-chains. The polyglutamylation reaction catalysed by this group of enzymes consists of two biochemically distinct steps: initiation and elongation. Initiation comprises the formation of an isopeptide bond with the gamma-carboxyl group of the glutamate acceptor site, whereas elongation consists of the addition of glutamate residues linked by regular peptide bonds to the gamma-linked residue. This entry describes enzymes that act on beta-tubulins and other proteins with glutamate-rich regions but not on alpha-tubulins.

[Orthologs]
* tubulin polyglutamylase TTLL7 (TTLL7, K16583): human TTLL7
* tubulin polyglutamylase TTLL4 (TTLL4, K16601): human TTLL4

[History]
* EC 6.3.2.62 created 2021

[References]
* Regnard C et al. Tubulin polyglutamylase: partial purification and enzymatic properties. Biochemistry 37:8395-404 (1998) PMID:9622491
* Regnard C et al. Tubulin polyglutamylase: isozymic variants and regulation during the cell cycle in HeLa cells. J Cell Sci 112 ( Pt 23):4281-9 (1999) PMID:10564646
* Ikegami K et al. TTLL7 is a mammalian beta-tubulin polyglutamylase required for growth of MAP2-positive neurites. J Biol Chem 281:30707-16 (2006) PMID:16901895
* van Dijk J et al. Polyglutamylation is a post-translational modification with a broad range of substrates. J Biol Chem 283:3915-22 (2008) PMID:18045879
